Curated chemical-gene interactions, Comparative Toxicogenomics Database
Organism: Danio rerio

Effects on cell and tissue processes:
- the compound inhibits the reaction [Oleanolic Acid inhibits the reaction [Excitatory Amino Acid Agonists results in increased behavioral response to acetic acid induced pain]], in Lip (PMID 30496739)

Compound: Ruthenium Red (MeSH D012430)
